Pathway: S-adenosyl-L-methionine biosynthesis
Organism: Nocardia farcinica (strain IFM 10152)

Class: Amino-acid biosynthesis

Sub-pathway: S-adenosyl-L-methionine from L-methionine
Step 1 of 1: S-adenosylmethionine synthase, gene metK (NFA_36130), UniProt Q5YTN0, EC 2.5.1.6
  L-methionine + ATP + H2O = S-adenosyl-L-methionine + phosphate + diphosphate [RHEA:21080]
  Cofactors: Mg(2+), K(+)
  Location: Cytoplasm
  Function: Catalyzes the formation of S-adenosylmethionine (AdoMet) from methionine and ATP. The overall synthetic reaction is composed of two sequential steps, AdoMet formation and the subsequent tripolyphosphate hydrolysis which occurs prior to release of AdoMet from the enzyme.
  Evidence for the pathway: by sequence model
